Candidate Homo sapiens genes, from OCR of the figure and alias matching: MTOR, STAT3, EIF4E, HIF1A, MMP9, MMP2, RXFP1

Caption: (A) HIF-1 signaling pathway and (B) relaxin signaling pathway in lungs. Upregulated genes are in pink color, while downregulated genes are in green color. Magenta and light blue represent viral protein’s target and host miRNAs, respectively. Violet pointed arrows indicate activation, while orange blunt arrows indicate suppression. Red pointed and blunt arrows indicate activation and suppression by virus, respectively.
Paper: SARS-CoV-2 Proteins Exploit Host’s Genetic and Epigenetic Mediators for the Annexation of Key Host Signaling Pathways. Md. Abdullah-Al-Kamran Khan, et al. Front Mol Biosci. 2020;7:598583. PMC7872968, Figure 5
Pathway figure: HIF-1 signaling pathway and (B) relaxin signaling pathway in lungs
